cellulase
EC 3.2.1.4
Class: Hydrolases > Glycosylases > Glycosidases, i.e. enzymes that hydrolyse O- and S-glycosyl compounds
Systematic name: 4-beta-D-glucan 4-glucanohydrolase
Also called: endo-1,4-beta-D-glucanase; beta-1,4-glucanase; beta-1,4-endoglucan hydrolase; celluase A; cellulosin AP; endoglucanase D; alkali cellulase; cellulase A 3; celludextrinase; 9.5 cellulase; avicelase; pancellase SS; 1,4-(1,3; 1,4)-beta-D-glucan 4-glucanohydrolase

[Reaction]
Endohydrolysis of (1->4)-beta-D-glucosidic linkages in cellulose, lichenin and cereal beta-D-glucans

[Reactions in KEGG]
1,4-beta-D-Glucan(n+2) + H2O <=> 1,4-beta-D-Glucan(n) + Cellobiose (R06200)
Cellulose + H2O <=> Cellulose + Cellodextrin (R11307)
Cellodextrin <=> Cellobiose (R11308)

[Pathways]
Starch and sucrose metabolism (map00500)
Metabolic pathways (map01100)

[Comment]
Will also hydrolyse 1,4-linkages in beta-D-glucans also containing 1,3-linkages.

[Orthologs]
cellulase (CELB, K19357)
endoglucanase (K01179): Arabidopsis CEL2, CEL5, GH9B6, GH9C1, GH9C2, KOR2, GH9B1, CEL3, GH9B9, GH9B10, GH9B11, GH9B12, GH9A4, GH9B13, GH9C3, GH9A3, GH9B16, GH9B17, GH9B18, GH9A1
endoglucanase (bcsZ, K20542): E. coli bcsZ

[History]
EC 3.2.1.4 created 1961, modified 2001

[References]
DATTA PK et al. Improved procedures for preparation and characterization of Myrothecium cellulase. 3. Molecular weight, amino acid composition, terminal residues, and other properties. Can J Biochem Physiol 41:697-705 (1963) PMID:14025219
Larner J. Other glucosidases. In: Boyer PD, Lardy H, Myrback K (eds). The Enzymes. 2nd ed. Vol. 4. New York: Academic Press; 1960. p. 369-378.
MYERS FL and NORTHCOTE DH. Partial purification and some properties of a cellulase from Helix pomatia. Biochem J 71:749-56 (1959) PMID:13651124
NISIZAWA K and HASHIMOTO Y. Cellulose-splitting enzymes. VI. Difference in the specificites of cellulase and  beta-glucosidase from Irpex lacteus. Arch Biochem Biophys 81:211-22 (1959) PMID:13637982
WHITAKER DR et al. Improved procedures for preparation and characterization of myrothecium cellulase. 2. Purification procedures. Can J Biochem Physiol 41:671-96 (1963) PMID:14000266
Hatfield R and Nevins DJ. Purification and properties of an endoglucanase isolated from the cell walls of Zea mays seedlings. Carbohydr Res 148:265-278 (1986)
Hatfield RD and Nevins DJ. Hydrolytic Activity and Substrate Specificity of an Endoglucanase from Zea mays Seedling Cell Walls. Plant Physiol 83:203-207 (1987) PMID:16665203
Inohue M et al. Polypeptide characteristics and immunological properties of exo- and endoglucanases purified from maize coleoptile cell walls. J Plant Physiol 154:334-340 (1999)
